Reaction: deamido-NAD(+) + ATP = nicotinate-adenine dinucleotide 3'-phosphate + H(+) + ADP
Mass and charge balanced.

The same reaction in each source database:
- MetaCyc: ATP + nicotinate adenine dinucleotide => ADP + nicotinate-adenine dinucleotide 3'-phosphate + H+
- Rhea: deamido-NAD(+) + ATP = nicotinate-adenine dinucleotide 3'-phosphate + ADP + H(+)

Names: NAD(+) 3'-kinase
EC numbers: 2.7.1.236 (NAD(+) 3'-kinase)
Source identifiers: MetaCyc RXN-22704, Rhea 70195
MetaNetX MNXR201409
